Pathway figure: Improvement of anti-tumor immune responses by preventing immunosuppressive effects from the adenosine-A2AR pathway
Paper: Targeting the hypoxia-adenosinergic signaling pathway to improve the adoptive immunotherapy of cancer. Michail Sitkovsky, et al. J Mol Med (Berl). ;91(2):147-155. PMC3576025, F1
Text mining of the figure suggests these Homo sapiens genes: MFAP1, NT5E, ENTPD1

Caption: Improvement of anti-tumor immune responses by preventing immunosuppressive effects from the adenosine-A2AR pathway. Extracellular levels of adenosine in tumors are higher than in normal tissues due, at least in part, to hypoxia. Extracellular adenosine binds to A2AR and/or A2BR on the surface of anti-tumor effector cells and subsequently increases cAMP levels. To break this potentially immunosuppressive sequence, therapeutic targets will include the accumulation of extracellular adenosine, binding of adenosine to A2AR/A2BR and cellular expression of A2AR/A2BR. Inhibitor of ectonucleotidases (e.g. CD73) can diminish metabolic production of adenosine from adenosine phosphates. Antagonists of A2AR/A2BR can block interaction of adenosine with the cell surface receptors. In adoptive immunotherapy, anti-tumor effector cells may be pretreated to be insensitive to adenosine by elimination of the receptor expression with siRNA or by simply culturing the cells with adenosine receptor agonist. Such treatment is expected to abolish adenosine-mediated immunosuppression in tumor microenvironment and promote tumor eradication by immune cells.
